Organism: Homo sapiens

Regulation collected from pathway and interaction resources:
1. STAT6 (Signal transducer and activator of transcription 6) regulates transcription of [this gene product] [PAZAR; PMID 21828071]

Intercellular roles and location: intracellular

Target: MRPS14
Identifier: O60783
Protein name: Small ribosomal subunit protein uS14m